Glycan: (Gal)2 (GalNAc)1 (GlcNAc)1 (LFuc)1 (Neu5Ac)1
KEGG glycan G05491

Properties
Mass: 1186.1
Composition: (Gal)2 (GalNAc)1 (GlcNAc)1 (LFuc)1 (Neu5Ac)1

Cross-references
CCSD
GlyTouCan: G78617GO
JCGGDB: JCGG-STR011706
